KEGG pathway: Biosynthesis of secondary metabolites (part 6 of 8)

1725 reactions in ModelSEED biochemistry, ordered through shared intermediates.

1091. rxn07549 | R07735 | 2'-Hydroformononetin => 7-Hydroxy-2',4',5'-trimethoxyisoflavone
1092. rxn07550 | R07736 | H+ + 7-Hydroxy-2',4',5'-trimethoxyisoflavone => 9-Demethylmunduserone
1093. rxn07551 | R07737 | DMI => 2 H+ + Vestitone | dG'0 -11.4 +/- 0.6 kcal/mol (eQuilibrator)
1094. rxn07552 | R07738 | DMI => H2O + (-)-Medicarpin | EC 4.2.1.139
1095. rxn07558 | R07744 | Calycosin <=> Rotenone
1096. rxn07559 | calycosin,NADPH:oxygen oxidoreductase (methylenedioxy-bridge-forming) | Calycosin => 2 H+ + Pseudobaptigenin | EC 1.14.21.8; dG'0 -11.3 +/- 0.5 kcal/mol (eQuilibrator)
1097. rxn07560 | isoflavone,NADPH:oxygen oxidoreductase (2'-hydroxylating) | NADPH + O2 + H+ + Pseudobaptigenin => H2O + NADP + DMI | EC 1.14.13.53, 1.14.13.89
1098. rxn07561 | (+)-sophorol:NADP+ oxidoreductase | NADPH + H+ + DMI => NADP + (+)-Sophorol | EC 1.3.1.45
1099. rxn07562 | (+)-maackiain:NADP+ 2'-oxidoreductase | NADPH + H+ + (+)-Sophorol => H2O + NADP + (+)-Maackiain | EC 1.1.1.246
1100. rxn07563 | R07749 | (+)-Maackiain => (+)-6a-Hydroxymaackiain
1101. rxn07564 | R07750 | (+)-6a-Hydroxymaackiain <=> Pisatin
1102. rxn07591 | liquiritigenin,NADPH:oxygen oxidoreductase (isoflavanone-forming) | NADPH + O2 + H+ + Liquiritigenin => H2O + NADP + 2,7,4'-Trihydroxyisoflavanone | EC 1.14.13.136, 1.14.13.86
1103. rxn07592 | naringenin,NADPH:oxygen oxidoreductase (isoflavanone-forming) | NADPH + O2 + H+ + Naringenin => H2O + NADP + 2-Hydroxy-2,3-dihydrogenistein | EC 1.14.13.86
1104. rxn07617 | p-coumarate 3-hydroxylase | 4-Coumarate => Caffeate | EC 1.14.13.-
1105. rxn07621 | (2E,6E)-farnesyl-diphosphate diphosphate-lyase [(+)-epi-isozizaene-forming] | Farnesyldiphosphate <=> PPi + epi-Isozizaene | EC 4.2.3.37
1106. rxn07631 | carotenoid psi-end group lyase (decyclizing) | delta-Carotene => epsilon-Carotene | EC 5.5.1.18
1107. rxn07707 | S-adenosyl-L-methionine:xanthosine N7-methyltransferase | S-Adenosyl-L-methionine + Xanthosine <=> S-Adenosyl-homocysteine + 7-Methylxanthosine | EC 2.1.1.158
1108. rxn07708 | 7-methylxanthosine ribohydrolase | H2O + 7-Methylxanthosine <=> H+ + D-Ribose + 7-Methylxanthine | EC 3.2.2.25
1109. rxn07709 | S-adenosyl-L-methionine:7-methylxanthine N3-methyltransferase | S-Adenosyl-L-methionine + 7-Methylxanthine <=> S-Adenosyl-homocysteine + H+ + Theobromine | EC 2.1.1.159, 2.1.1.160
1110. rxn07710 | S-adenosyl-L-methionine:3,7-dimethylxanthine N1-methyltransferase | S-Adenosyl-L-methionine + Theobromine <=> S-Adenosyl-homocysteine + H+ + Caffeine | EC 2.1.1.160
1111. rxn07729 | R07939 | NADPH + O2 + H+ + Caffeine => H2O + NADP + Formaldehyde + Paraxanthine | EC 1.13.12.-, 1.14.13.179, 1.14.14.1
1112. rxn07730 | R07940 | Paraxanthine => AFMU | EC 2.3.1.5
1113. rxn07744 | R07954 | NADH + O2 + H+ + Caffeine => H2O + NAD + Formaldehyde + Paraxanthine | EC 1.13.12.-
1114. rxn07745 | R07955 | NADH + O2 + H+ + Caffeine => H2O + NAD + Formaldehyde + Theobromine | EC 1.13.12.-, 1.14.13.178
1115. rxn07746 | R07956 | NADPH + O2 + H+ + Caffeine => H2O + NADP + Formaldehyde + Theobromine | EC 1.13.12.-
1116. rxn07749 | R07959 | NADH + O2 + H+ + Paraxanthine => H2O + NAD + Formaldehyde + 1-Methylxanthine | EC 1.13.12.-
1117. rxn07750 | R07960 | NADPH + O2 + H+ + Paraxanthine => H2O + NADP + Formaldehyde + 1-Methylxanthine | EC 1.13.12.-
1118. rxn07757 | R07967 | NADH + O2 + H+ + 3-Methylxanthine => H2O + NAD + Formaldehyde + XAN | EC 1.13.12.-
1119. rxn07758 | R07968 | NADPH + O2 + H+ + 3-Methylxanthine => H2O + NADP + Formaldehyde + XAN | EC 1.13.12.-
1120. rxn07759 | R07969 | NADH + O2 + H+ + 1-Methylxanthine => H2O + NAD + Formaldehyde + XAN | EC 1.13.12.-
1121. rxn07760 | R07970 | NADPH + O2 + H+ + 1-Methylxanthine => H2O + NADP + Formaldehyde + XAN | EC 1.13.12.-
1122. rxn07761 | R07971 | NADH + O2 + H+ + Caffeine => H2O + NAD + Formaldehyde + Theophylline | EC 1.13.12.-
1123. rxn07762 | R07972 | NADPH + O2 + H+ + Caffeine => H2O + NADP + Formaldehyde + Theophylline | EC 1.13.12.-
1124. rxn07763 | R07973 | NADH + O2 + H+ + Theophylline => H2O + NAD + Formaldehyde + 3-Methylxanthine | EC 1.13.12.-
1125. rxn07764 | R07974 | NADPH + O2 + H+ + Theophylline => H2O + NADP + Formaldehyde + 3-Methylxanthine | EC 1.13.12.-
1126. rxn07765 | R07975 | NADH + O2 + H+ + Theophylline => H2O + NAD + Formaldehyde + 1-Methylxanthine | EC 1.13.12.-
1127. rxn07766 | R07976 | NADPH + O2 + H+ + Theophylline => H2O + NADP + Formaldehyde + 1-Methylxanthine | EC 1.13.12.-
1128. rxn07767 | 1,7-dimethylxanthine:oxygen oxidoreductase | H2O + O2 + Paraxanthine => H2O2 + 1,7-Dimethyluric acid | EC 1.17.3.2
1129. rxn07841 | 2-Isopentenyl-diphosphate:ATP delta2-isopentenyltransferase | ATP + H+ + DMAPP => PPi + Isopentenyl-ATP | EC 2.5.1.-, 2.5.1.112
1130. rxn07852 | R08063 | H2O + trans-Zeatin riboside triphosphate => Phosphate + H+ + trans-Zeatin riboside diphosphate | dG'0 -6.7 +/- 1.5 kcal/mol (dGPredictor)
1131. rxn07862 | R08073 | H2O + trans-Zeatin riboside <=> D-Ribose + Zeatin | dG'0 -0.7 +/- 0.7 kcal/mol (eQuilibrator)
1132. rxn07866 | R08077 | tRNA containing 6-isopentenyladenosine <=> cis-Prenyl-tRNA
1133. rxn07867 | R08078 | cis-Prenyl-tRNA <=> cis-Zeatin riboside monophosphate
1134. rxn07868 | R08079 | H2O + cis-Zeatin riboside monophosphate => Phosphate + cis-Zeatin riboside | dG'0 -3.3 +/- 1.5 kcal/mol (dGPredictor)
1135. rxn07869 | R08080 | H2O + cis-Zeatin riboside <=> D-Ribose + cis-Zeatin | dG'0 -0.7 +/- 0.7 kcal/mol (eQuilibrator)
1136. rxn07875 | R08086 | H2O + NAD + Geranial => NADH + 2 H+ + Geranic acid | EC 1.2.1.-, 1.2.1.86; dG'0 -8.6 +/- 0.4 kcal/mol (eQuilibrator)
1137. rxn07876 | R08087 | H2O + NAD + (R)-(+)-Citronellal => NADH + 2 H+ + Citronellate | EC 1.2.1.-; dG'0 -8.6 +/- 0.4 kcal/mol (eQuilibrator)
1138. rxn07877 | citronellyl-CoA ligase | ATP + CoA + Citronellate <=> PPi + AMP + Citronellyl-CoA | EC 6.2.1.-; dG'0 -2.8 +/- 0.4 kcal/mol (eQuilibrator)
1139. rxn07878 | R08089 | A + Citronellyl-CoA <=> Geranoyl-CoA + AH2 | EC 1.3.99.-
1140. rxn07880 | 7-methyl-3-oxo-6-octenoyl-CoA:acetyl-CoA C-acyltransferase | CoA + 7-Methyl-3-oxo-6-octenoyl-CoA <=> Acetyl-CoA + 5-Methylhex-4-enoyl-CoA | EC 2.3.1.-, 2.3.1.16; dG'0 -7.4 +/- 0.4 kcal/mol (eQuilibrator)
1141. rxn07881 | R08092 | FADH2 + (2E)-5-Methylhexa-2,4-dienoyl-CoA => FAD + 5-Methylhex-4-enoyl-CoA | EC 1.3.99.-
1142. rxn07883 | 3-hydroxy-5-methylhex-4-enoyl-CoA:NAD+ oxidoreductase | NAD + 3-Hydroxy-5-methylhex-4-enoyl-CoA <=> NADH + H+ + 5-Methyl-3-oxo-4-hexenoyl-CoA | EC 1.1.1.35; dG'0 6.4 +/- 0.3 kcal/mol (eQuilibrator)
1143. rxn07884 | 3-methylcrotonyl-CoA:acetyl-CoA C-acyltransferase | CoA + 5-Methyl-3-oxo-4-hexenoyl-CoA <=> Acetyl-CoA + Dimethylacryloyl-CoA | EC 2.3.1.-, 2.3.1.16; dG'0 -7.4 +/- 0.4 kcal/mol (eQuilibrator)
1144. rxn08043 | pyruvate:2-oxobutanoate acetaldehydetransferase (decarboxylating) | Pyruvate + H+ + 2-Oxobutyrate => CO2 + 2-Aceto-2-hydroxybutanoate | EC 2.2.1.6; dG'0 -10.6 +/- 1.2 kcal/mol (Group contribution)
1145. rxn08094 | 2-Oxoglutarate dehydrogenase complex | NAD + CoA + 2-Oxoglutarate <=> NADH + CO2 + Succinyl-CoA | EC 1.2.1.M9, 1.2.4.2, 1.8.1.4, 2.3.1.61
1146. rxn08352 | R08210 | NADH + H+ + 1-Hydroxy-2-methyl-2-butenyl 4-diphosphate => H2O + NAD + DMAPP | EC 1.17.1.2
1147. rxn08756 | isopentenyl-diphosphate:NAD+ oxidoreductase | NADH + H+ + 1-Hydroxy-2-methyl-2-butenyl 4-diphosphate => H2O + NAD + Isopentenyldiphosphate | EC 1.17.1.2
1148. rxn09037 | (2E,6E)-farnesyl-diphosphate:isopentenyl-diphosphate farnesyltranstransferase (adding 5 isopentenyl units) | 5 Isopentenyldiphosphate + Farnesyldiphosphate => 5 PPi + Farnesylfarnesylgeraniol | EC 2.5.1.90
1149. rxn09345 | Undecaprenyl diphosphate synthase | 8 Isopentenyldiphosphate + Farnesyldiphosphate => 8 PPi + Bactoprenyl diphosphate | EC 2.5.1.31
1150. rxn10785 | (2E,6E)-farnesyl-diphosphate:isopentenyl-diphosphate farnesyltranstransferase (adding 7 isopentenyl units) | 7 Isopentenyldiphosphate + Farnesyldiphosphate => 7 PPi + all trans Decaprenyl diphosphate | EC 2.5.1.91
1151. rxn11156 | NADH:menaquinone oxidoreductase | NADH + H+ + mql7 <=> NAD + Menaquinol | EC 1.6.5.2
1152. rxn11518 | R08132 | Provitamin D3 => Diketol
1153. rxn11520 | R08134 | 2,22-Dideoxyecdysone => 2-Deoxyecdysone
1154. rxn11521 | R08135 | 2-Deoxyecdysone => Ecdysone
1155. rxn11522 | R08136 | Diketol => 2,22-Dideoxy-3-dehydroecdysone
1156. rxn11524 | R08138 | 2,22-Dideoxy-3-dehydroecdysone => 3-Dehydro-2-deoxyecdysone
1157. rxn11525 | R08139 | 3-Dehydro-2-deoxyecdysone => 3-Dehydroecdysone
1158. rxn11526 | R08140 | NADH + H+ + 3-Dehydroecdysone <=> NAD + 3-Epiecdysone | EC 1.1.1.-; dG'0 -2.2 +/- 0.4 kcal/mol (eQuilibrator)
1159. rxn11527 | R08141 | NADH + H+ + 3-Dehydroecdysone <=> NAD + Ecdysone | EC 1.1.1.-; dG'0 -2.2 +/- 0.4 kcal/mol (eQuilibrator)
1160. rxn11528 | R08142 | Ecdysone => 26-Hydroxyecdysone | EC 1.-.-.-
1161. rxn11529 | R08143 | 20-Hydroxyecdysone => 20,26-Dihydroxyecdysone | EC 1.14.-.-
1162. rxn11530 | Farnesyl diphosphate diphosphatase | H2O + Farnesyldiphosphate <=> PPi + Farnesol | EC 3.1.7.1
1163. rxn11531 | R08145 | Farnesol <=> 2 H+ + Farnesal
1164. rxn11532 | R08146 | Farnesal <=> Farnesoic acid
1165. rxn11533 | R08147 | Farnesoic acid <=> Methyl farnesoate
1166. rxn11534 | R08148 | NADPH + O2 + H+ + Methyl farnesoate => H2O + NADP + Juvenile hormone III | EC 1.14.13.-
1167. rxn11535 | juvenile hormone III acylhydrolase | H2O + Juvenile hormone III <=> H+ + Methanol + Juvenile hormone III acid | EC 3.1.1.59
1168. rxn11536 | R08150 | H2O + (10S)-Juvenile hormone III diol <=> H+ + Methanol + (10S)-Juvenile hormone III acid diol | EC 3.1.1.59
1169. rxn11537 | R08151 | S-Adenosyl-L-methionine + Juvenile hormone III acid <=> S-Adenosyl-homocysteine + Juvenile hormone III | EC 2.1.1.-
1170. rxn11538 | R08152 | H2O + Juvenile hormone III acid <=> (10S)-Juvenile hormone III acid diol
1171. rxn11539 | R08153 | H2O + Juvenile hormone III <=> (10S)-Juvenile hormone III diol
1172. rxn11540 | R08154 | ATP + (10S)-Juvenile hormone III diol <=> ADP + H+ + (10S)-Juvenile hormone III diol phosphate | dG'0 -1.7 +/- 0.4 kcal/mol (eQuilibrator)
1173. rxn11541 | R08155 | Juvenile hormone III => 12-trans-Hydroxy juvenile hormone III
1174. rxn11542 | R08156 | Farnesoic acid => Juvenile hormone III acid
1175. rxn11574 | carotenoid beta-end group lyase (decyclizing) | gamma-Carotene => beta-Carotene | EC 5.5.1.19
1176. rxn11618 | R04769 | Salutaridinol acetate => Acetate + H+ + Thebaine | EC 4.2.99.d
1177. rxn11620 | 15-cis-phytoene:acceptor oxidoreductase | Phytofluene + A <=> zeta-Carotene + AH2 | EC 1.3.5.5, 1.3.99.28, 1.3.99.29, 1.3.99.30, 1.3.99.31
1178. rxn11643 | Polyisopentenylpyrolinate:4-hydroxybenzoate nonaprenyltransferase | 4-Hydroxybenzoate + Polyprenyl diphosphate <=> PPi + H+ + 4-Hydroxy-3-polyprenylbenzoate | EC 2.5.1.-, 2.5.1.39
1179. rxn11665 | R06268 | H2O + Mg-Protoporphyrin IX 13-monomethyl ester + A <=> 13(1)-Hydroxy-Mg-protoporphyrin IX 13-monomethyl ester + AH2
1180. rxn11666 | R06269 | 13(1)-Hydroxy-Mg-protoporphyrin IX 13-monomethyl ester + A <=> 13(1)-Oxo-Mg-protoporphyrin IX 13-monomethyl ester + AH2
1181. rxn11667 | R06270 | 13(1)-Oxo-Mg-protoporphyrin IX 13-monomethyl ester + A <=> Divinylprotochlorophyllide + AH2
1182. rxn11674 | 4-hydroxyphenylpyruvate:oxygen oxidoreductase (decarboxylating) | O2 + p-hydroxyphenylpyruvate => CO2 + (S)-4-Hydroxymandelate | EC 1.13.11.46
1183. rxn11687 | 22alpha-hydroxy-5alpha-campestan-3-one,NADPH:oxygen oxidoreductase (C-23-hydroxylating) | 22alpha-Hydroxy-5alpha-campestan-3-one => 3-Dehydro-6-deoxoteasterone | EC 1.14.13.112
1184. rxn11694 | R08064 | H2O + trans-Zeatin riboside diphosphate => Phosphate + 2 H+ + trans-Zeatin riboside monophosphate | dG'0 -7.2 +/- 1.8 kcal/mol (dGPredictor)
1185. rxn11696 | R08070 | H2O + trans-Zeatin riboside monophosphate => Phosphate + trans-Zeatin riboside | dG'0 -3.3 +/- 1.5 kcal/mol (dGPredictor)
1186. rxn11701 | UDP-glucose:N-hydroxy-2-phenylethanethioamide S-beta-D-glucosyltransferase | UDP-glucose + Indolylmethylthiohydroximate <=> UDP + Indolylmethyl-desulfoglucosinolate | EC 2.4.1.195
1187. rxn11702 | 2-succinyl-5-enolpyruvyl-6-hydroxy-3-cyclohexene-1-carboxylate synthase | 2-Oxoglutarate + H+ + Isochorismate <=> CO2 + 2-Succinyl-5-enolpyruvyl-6-hydroxy-3-cyclohexene-1-carboxylate | EC 2.2.1.9
1188. rxn11703 | 2-succinyl-6-hydroxy-2,4-cyclohexadiene-1-carboxylate synthase | 2-Succinyl-5-enolpyruvyl-6-hydroxy-3-cyclohexene-1-carboxylate => Pyruvate + SHCHC | EC 4.2.99.20
1189. rxn11704 | R08167 | 3-phosphoadenylylsulfate + Indolylmethyl-desulfoglucosinolate <=> Adenosine 3-5-bisphosphate + H+ + Glucobrassicin | EC 2.8.2.-
1190. rxn11733 | dimethylallyl-diphosphate diphosphate-lyase (isoprene-forming) | DMAPP => PPi + Isoprene | EC 4.2.3.27
1191. rxn11737 | chlorophyllide-a,NADPH:oxygen 7(1)-oxidoreductase (hydroxylating) | NADPH + O2 + H+ + Chlorophyllide => H2O + NADP + 7-Hydroxychlorophyllide a | EC 1.13.12.14, 1.14.13.122
1192. rxn11738 | 7(1)-hydroxychlorophyllide-a,NADPH:oxygen 7(1)-oxidoreductase | NADPH + O2 + H+ + 7-Hydroxychlorophyllide a => 2 H2O + NADP + Chlorophyllide b | EC 1.13.12.14, 1.14.13.122
1193. rxn11886 | R08375 | 2 H+ + Dehydrodolichol diphosphate <=> Dolichyl diphosphate
1194. rxn11908 | R08398 | Geranial => Geranyldiphosphate
1195. rxn11909 | R08399 | (R)-(+)-Citronellal => Geranyldiphosphate
1196. rxn11910 | R08401 | ent-Kaurene => Stevioside
1197. rxn11946 | R05614 | S-Adenosyl-L-methionine + 2-Octaprenyl-3-methyl-5-hydroxy-6-methoxy-1,4-benzoquinone <=> S-Adenosyl-homocysteine + H+ + Ubiquinone-8 | EC 2.1.1.64
1198. rxn11994 | NADH:phylloquinone oxidoreductase | Vitamin K1 + AH2 <=> A + Phytonadiol | EC 1.6.5.2
1199. rxn12005 | peptidyl-glutamate 4-carboxylase (2-methyl-3-phytyl-1,4-naphthoquinone-epoxidizing) | H2O + H+ + Vitamin K1 oxide + Gla protein <=> O2 + CO2 + Phytonadiol + Gla protein precursor | EC 4.1.1.90
1200. rxn12019 | R08170 | H2O + S-(Indolylmethylthiohydroximoyl)-L-cysteine => NH3 + Pyruvate + H+ + Indolylmethylthiohydroximate | EC 4.4.1.-
1201. rxn12020 | benzoyl-CoA:3'-N-debenzoyltaxol 3'-N-benzoyltransferase | Benzoyl-CoA + 3'-N-Debenzoyltaxol <=> CoA + H+ + Paclitaxel | EC 2.3.1.-; dG'0 -6.6 +/- 0.5 kcal/mol (eQuilibrator)
1202. rxn12021 | amino phenylpropanoyl-CoA:Baccatin III amino phenylpropanoyl-13-O-transferase | Baccatin III + beta-Phenylalanoyl-CoA <=> CoA + 3'-N-Debenzoyl-2'-deoxytaxol | EC 2.3.2.-; dG'0 -1.2 +/- 0.6 kcal/mol (eQuilibrator)
1203. rxn12022 | 13-O-beta-Phenylalanoylbaccatin III 2'-hydroxylase | O2 + AH2 + 3'-N-Debenzoyl-2'-deoxytaxol <=> H2O + A + 3'-N-Debenzoyltaxol | EC 1.14.-.-
1204. rxn12055 | R08371 | 2 (+)-delta-Cadinene => Gossypol
1205. rxn12057 | R08395 | Geranyldiphosphate => PPi + Car-3-ene | EC 4.2.3.-
1206. rxn12058 | geranyl-diphosphate diphosphohydrolase | H2O + Geranyldiphosphate => PPi + Geraniol | EC 3.1.7.11, 3.1.7.3
1207. rxn12068 | R08418 | Cadaverine => Lupinine
1208. rxn12069 | R08419 | Cadaverine <=> Sparteine
1209. rxn12070 | R08420 | Sparteine => Cytisine
1210. rxn12073 | R08423 | CoA + Lobelanine => (E)-Cinnamate + Benzoyl-CoA + Piperideine
1211. rxn12076 | R08426 | 3,6-Dihydronicotinic acid => 2 H+ + Niacin
1212. rxn12079 | (R)-phenyllactyl-CoA:tropine O-phenyllactyltransferase | Littorine => Tropine + PLCT | EC 2.3.1.-
1213. rxn12081 | R08434 | Littorine <=> Daturine | dG'0 1.0 +/- 0.1 kcal/mol (eQuilibrator)
1214. rxn12085 | R08439 | 4'-O-Methylnorbelladine <=> 2 H+ + Crinine
1215. rxn12086 | R08440 | 4'-O-Methylnorbelladine => 2 H+ + N-Demethylnarwedine
1216. rxn12087 | S-adenosyl-L-homocysteine:Norgalanthamine N-methyltransferase | S-Adenosyl-L-methionine + Norgalanthamine <=> S-Adenosyl-homocysteine + H+ + Galantamine | EC 2.1.1.-
1217. rxn12088 | R08442 | NADPH + H+ + N-Demethylnarwedine <=> NADP + Norgalanthamine | EC 1.1.1.-
1218. rxn12095 | S-Adenosyl-L-methionine:Isoandrocymbine O-methyltransferase | S-Adenosyl-L-methionine + Isoandrocymbine <=> S-Adenosyl-homocysteine + H+ + O-Methylandrocymbine | EC 2.1.1.-
1219. rxn12096 | R08450 | O-Methylandrocymbine <=> N-Formyldemecolcine
1220. rxn12098 | R08452 | Colcemid => Deacetylcolchicine
1221. rxn12099 | R08453 | Deacetylcolchicine => Colchicine
1222. rxn12102 | R08456 | (S)-Coclaurine => N-Norreticuline
1223. rxn12107 | vanillylamine:succinate-semialdehyde aminotransferase | Vanillylamine => Vanillin
1224. rxn12115 | R08470 | 1,3-Dihydroxy-N-methylacridone => Melicopicine
1225. rxn12126 | R08481 | Tryptamine => Physostigmine
1226. rxn12133 | R08489 | Deoxypumiloside => Pumiloside
1227. rxn12176 | R08535 | Supraene => Hopane-29-acetate
1228. rxn12181 | (2E,6E)-Farnesyl-diphosphate diphosphate-lyase (gamma-humulene-forming) | Farnesyldiphosphate => PPi + gamma-Humulene | EC 4.2.3.56
1229. rxn12182 | (2E,6E)-Farnesyl-diphosphate diphosphate-lyase (caryophyllene-forming) | Farnesyldiphosphate => PPi + Caryophyllene | EC 4.2.3.57
1230. rxn12187 | (2E,6E)-Farnesyl-diphosphate diphosphate-lyase (beta-selinene-forming) | Farnesyldiphosphate => PPi + beta-Selinene | EC 4.2.3.66
1231. rxn12204 | alpha-D-glucose 1,6-phosphomutase | Glucose-1-phosphate <=> beta-D-Glucose 6-phosphate | EC 5.4.2.2; dG'0 -1.7 +/- 0.6 kcal/mol (openTECR)
1232. rxn13186 | S-adenosyl-L-methionine:2-hexaprenyl-3-methyl-5-hydroxy-6-methoxy-1,4-benzoquinone 3-O-methyltransferase | S-Adenosyl-L-methionine + 2-Hexaprenyl-3-methyl-5-hydroxy-6-methoxy-1,4-benzoquinone <=> S-Adenosyl-homocysteine + Ubiquinone-6 | EC 2.1.1.114
1233. rxn13400 | 3-(4-hydroxyphenyl)lactate hydro-lyase (4-coumarate-forming) | HPL <=> H2O + 4-Coumarate | EC 4.2.1.-; dG'0 0.6 +/- 0.4 kcal/mol (eQuilibrator)
1234. rxn13477 | (2E,6E)-farnesyl-diphosphate:isopentenyl-diphosphate farnesyltranstransferase (adding 3 isopentenyl units) | 3 Isopentenyldiphosphate + Farnesyldiphosphate => 3 PPi + all-trans-Hexaprenyl diphosphate | EC 2.5.1.83
1235. rxn13965 | acetyl-CoA:phosphinopyruvate C-acetyltransferase (thioester-hydrolysing, carboxymethyl forming) | H2O + Acetyl-CoA + (Hydroxyphosphinyl)pyruvate <=> CoA + H+ + 2-Phosphinomethylmalate | EC 2.3.3.18
1236. rxn13971 | pheophorbide-a hydrolase (decarboxylating) | H2O + Pheophorbide a => CO2 + Methanol + Pyropheophorbide a | EC 3.1.1.82
1237. rxn13972 | UDP-L-rhamnose:NADP+ 4-oxidoreductase | NADPH + H+ + UDP-4-keto-rhamnose <=> NADP + UDP-L-rhamnose | EC 1.1.1.-; dG'0 -2.2 +/- 0.4 kcal/mol (eQuilibrator)
1238. rxn13975 | 2-(2'-methylthio)ethylmalate hydroxymutase | 2-(2'-Methylthio)ethylmalate <=> 3-(2'-Methylthio)ethylmalate | EC 5.4.4.-; dG'0 1.8 +/- 0.2 kcal/mol (eQuilibrator)
1239. rxn13979 | N-acetyldemethylphosphinothricin:L-alanine:L-alanine ligase (AMP-forming) | H2O + 3 ATP + 2 L-Alanine + N-Adpt <=> 3 PPi + 3 AMP + 3 H+ + N-Acetyldemethylphosphinothricin tripeptide
1240. rxn13984 | homomethionine,NADPH:oxygen oxidoreductase (N-hydroxylating, decarboxylating) | 2 NADPH + 2 O2 + 2 H+ + Homomethionine => 3 H2O + 2 NADP + CO2 + 4-Methylthiobutanaldoxime | EC 1.14.13.-
1241. rxn13989 | dTDP-D-olivose:premithramycinone D-olivosyltransferase | dTDP-D-olivose + Premithramycinone <=> H+ + dTDP + Premithramycin A1 | EC 2.4.1.-
1242. rxn13998 | feruloyl-CoA:malonyl-CoA C-feruloyltransferase (decarboxylating) | H+ + Malonyl-CoA + Feruloyl-CoA <=> CoA + CO2 + Feruloyl-diketide-CoA | EC 2.3.1.-
1243. rxn14002 | L-tryptophan,NADPH:oxygen oxidoreductase (N-hydroxylating, decarboxylating) | 2 NADPH + 2 O2 + L-Tryptophan + 2 H+ => 3 H2O + 2 NADP + CO2 + 3-Indoleacetaldoxime | EC 1.14.13.125
1244. rxn14004 | acetyl-CoA:4-methylthio-2-oxobutanoate C-acetyltransferase (thioester-hydrolysing, carboxymethyl-forming) | H2O + Acetyl-CoA + 4-methylthio 2-oxobutyrate <=> CoA + H+ + 2-(2'-Methylthio)ethylmalate | EC 2.3.3.-; dG'0 -8.1 +/- 0.4 kcal/mol (eQuilibrator)
1245. rxn14005 | (S)-reticuline,NADPH:oxygen oxidoreductase (C-C phenol-coupling) | NADPH + O2 + (+)-Reticuline => 2 H2O + NADP + (S)-Corytuberine | EC 1.14.21.-
1246. rxn14008 | D-glucose-6-phosphate phosphate-lyase (2-deoxy-scyllo-inosose-forming) | D-glucose-6-phosphate => Phosphate + 2-Deoxyinosose | EC 4.2.3.-, 4.2.3.124
1247. rxn14009 | Geranyl-diphosphate diphosphohydrolase | H2O + Geranylgeranyl diphosphate => PPi + Geranylgeraniol | EC 3.1.7.5
1248. rxn14020 | trans-cinnamate,NADPH:oxygen oxidoreductase (4-hydroxylating) | NADPH + O2 + H+ + Cinnamoyl-CoA => H2O + NADP + 4-Coumaroyl-CoA | EC 1.14.13.11
1249. rxn14025 | 3'-phosphoadenylyl-sulfate:desulfo-p-hydroxybenzylglucosinolate sulfotransferase | Adenosine 3-5-bisphosphate + H+ + Sinalbin => 3-phosphoadenylylsulfate + p-Hydroxybenzyldesulphoglucosinolate | EC 2.8.2.-
1250. rxn14029 | S-adenosyl-L-methionine:3-polyprenylcatechol 1-O-methyltransferase | S-Adenosyl-L-methionine + 3-Polyprenylcatechol <=> S-Adenosyl-homocysteine + H+ + 2-Polyprenyl-6-methoxyphenol | EC 2.1.1.-, 2.1.1.222
1251. rxn14030 | dTDP-D-olivose:compound-100-1 O-beta-D-olivosyltransferase | dTDP-D-olivose + 100-1 <=> H+ + dTDP + Urdamycin B | EC 2.4.1.-; dG'0 -4.0 +/- 0.7 kcal/mol (eQuilibrator)
1252. rxn14031 | 7(1)-hydroxychlorophyllide-a:NAD+ oxidoreductase | NAD + 7-Hydroxychlorophyllide a <=> NADH + H+ + Chlorophyllide b | EC 1.1.1.294
1253. rxn14042 | S-adenosyl-L-methionine:3-Polyprenyl-4,5-dihydroxylate 5-O-methyltransferase | S-Adenosyl-L-methionine + 3-Polyprenyl-4,5-dihydroxybenzoate <=> S-Adenosyl-homocysteine + H+ + 3-Polyprenyl-4-hydroxy-5-methoxybenzoate | EC 2.1.1.114
1254. rxn14043 | acetyl-CoA:demethylphosphinothricin N-acetyltransferase | Acetyl-CoA + Demethylphosphinothricin <=> CoA + H+ + N-Adpt | EC 2.3.1.-, 2.3.1.183
1255. rxn14047 | methylcobalamin:N-acetyldemethylphosphinothricin P-methyltransferase | S-Adenosyl-L-methionine + e- + Methylcobalamin + N-Adpt <=> L-Methionine + Vitamin B12r + 5'-Deoxyadenosine + N-Acetylphinothricin
1256. rxn14051 | p-coumaroyl-CoA:p-coumaroyl-diketide-CoA C-coumaroyltransferase (thioester-hydrolysing and decarboxylating) | H2O + 4-Coumaroyl-CoA + p-Coumaroyl-diketide-CoA <=> 2 CoA + CO2 + Bisdemethoxycurcumin | EC 2.3.1.-, 2.3.1.219
1257. rxn14053 | 6-methylpretetramide,NADPH:oxygen oxidoreductase (4-hydroxylating) | NADPH + O2 + H+ + 6-Methylpretetramide => H2O + NADP + 4-Hydroxy-6-methylpretetramide | EC 1.14.-.-, 1.14.13.232
1258. rxn14058 | L-Arginine,NADPH:oxygen oxidoreductase (nitric-oxide-forming) | 3 NADPH + 4 O2 + 2 L-Arginine + H+ => 4 H2O + 3 NADP + 2 Citrulline + 2 NO | EC 1.14.13.39
1259. rxn14060 | 1-carboxyvinyl carboxyphosphonate phosphorylmutase | Carboxyphosphonoenolpyruvate <=> Carboxyphosphonopyruvate | EC 2.7.8.23
1260. rxn14065 | feruloyl-CoA:feruloyl-diketide-CoA C-feruloyltransferase (thioester-hydrolysing and decarboxylating) | H2O + Feruloyl-CoA + Feruloyl-diketide-CoA <=> 2 CoA + CO2 + Curcumin | EC 2.3.1.-, 2.3.1.217
1261. rxn14068 | S-(phenylacetothiohydroximoyl)-L-cysteine phenylacetothiohydroximate-lyase (deaminating; pyruvate-forming) | H2O + S-(Phenylacetothiohydroximoyl)-L-cysteine => NH3 + Pyruvate + H+ + Phenylthioacetohydroximate | EC 4.4.1.-
1262. rxn14070 | (E)-4-hydroxy-3-methylbut-2-en-1-yl-diphosphate:oxidized ferredoxin oxidoreductase (hydrating) | H+ + 2-C-methyl-D-erythritol2-4-cyclodiphosphate + 2 Reducedferredoxin <=> H2O + 1-Hydroxy-2-methyl-2-butenyl 4-diphosphate + 2 Oxidizedferredoxin | EC 1.17.7.1
1263. rxn14073 | delta2-isopentenyl-diphosphate:tRNA isopentenyltransferase | DMAPP + tRNA <=> PPi + tRNA containing 6-isopentenyladenosine | EC 2.5.1.75
1264. rxn14074 | UDP-glucose:4-methylthiobutylthiohydroximate S-beta-D-glucosyltransferase | UDP-glucose + 4-Methylthiobutylthiohydroximate => UDP + 3-Methylthiopropyl-desulfoglucosinolate | EC 2.4.1.195
1265. rxn14075 | UDP-glucose:betanidin 5-O-beta-D-glucosyltransferase | UDP-glucose + Betanidin => UDP + H+ + Betanin | EC 2.4.1.-; dG'0 -18.4 +/- 0.5 kcal/mol (eQuilibrator)
1266. rxn14080 | trans,trans-Farnesyl-diphosphate diphosphohydrolase | H2O + Farnesyldiphosphate => PPi + 2-trans,6-trans-Farnesol | EC 3.1.7.6
1267. rxn14086 | alpha-Pinene monooxygenase | O2 + 2 H+ + alpha-Pinene + 2 e- <=> H2O + Pinocarveol | EC 1.14.-.-
1268. rxn14100 | CTP:phosphonoformate cytidylyltransferase | CTP + H+ + Foscarnet <=> PPi + Phosphonoformyl-CMP | EC 2.7.7.93
1269. rxn14114 | 3-polyprenyl-4-hydroxy-5-methoxybenzoate carboxy-lyase (2-polyprenyl-6-methoxyphenol-forming) | H+ + 3-Polyprenyl-4-hydroxy-5-methoxybenzoate <=> CO2 + 2-Polyprenyl-6-methoxyphenol | EC 4.1.1.-
1270. rxn14118 | homomethionine:2-oxo-acid aminotransferase | L-Amino acid + 2-Oxo-5-methylthiopentanoic acid <=> 2-Oxo acid + Homomethionine | EC 2.6.1.-
1271. rxn14129 | (+)-pulegone,NADPH:oxygen oxidoreductase (9-hydroxylating) | NADPH + O2 + H+ + Pulegone => 2 H2O + NADP + (+)-Menthofuran | EC 1.14.13.104
1272. rxn14130 | S-(hydroxyphenylacetothiohydroximoyl)-L-cysteine phenylacetothiohydroximate-lyase (deaminating; pyruvate-forming) | H2O + S-(Hydroxyphenylacetothiohydroximoyl)-L-cysteine => NH3 + Pyruvate + H+ + p-Hydroxyphenylacetothiohydroximate | EC 4.4.1.-
1273. rxn14133 | 3'-phosphoadenylyl-sulfate:3-methylthiopropyl-desulfoglucosinolate sulfotransferase | 3-phosphoadenylylsulfate + 3-Methylthiopropyl-desulfoglucosinolate <=> Adenosine 3-5-bisphosphate + H+ + Glucoiberverin | EC 2.8.2.-
1274. rxn14134 | benzoate,NADPH:oxygen oxidoreductase (2-hydroxylating) | NADPH + O2 + H+ + Benzoate => H2O + NADP + SALC | EC 1.14.13.-
1275. rxn14136 | 4-isopropenyl-7-methyloxepan-2-one lactonohydrolase | H2O + (4S,7R)-4-Isopropenyl-7-methyl-2-oxo-oxepanone => H+ + (3S)-6-Hydroxy-3-isopropenyl-heptanoate | EC 3.1.1.83
1276. rxn14153 | 3beta-hydroxy-9beta-pimara-7,15-diene-19,6beta-olide:NAD+ oxidoreductase | NAD + 3beta-Hydroxy-9beta-pimara-7,15-diene-19,6beta-olide <=> NADH + H+ + Momilactone A | EC 1.1.1.295
1277. rxn14170 | pheophorbide-a,NADPH:oxygen oxidoreductase (biladiene-forming) | NADPH + O2 + 2 H+ + Pheophorbide a <=> NADP + Red chlorophyll catabolite | EC 1.14.12.20
1278. rxn14172 | 3-(2'-methylthio)ethylmalate oxidoreductase (decarboxylating) | 3-(2'-Methylthio)ethylmalate => CO2 + H+ + 2-Oxo-5-methylthiopentanoic acid | EC 1.1.1.-
1279. rxn14181 | N-acetylbialaphos amidohydrolase | H2O + N-Acetylbialaphos <=> Acetate + Bialaphos
1280. rxn14194 | UDP-glucose:p-hydroxyphenylacetothiohydroximate S-beta-D-glucosyltransferase | UDP-glucose + p-Hydroxyphenylacetothiohydroximate <=> UDP + p-Hydroxybenzyldesulphoglucosinolate | EC 2.4.1.195
1281. rxn14199 | S-adenosyl-L-methionine:1-(3,4-Dihydroxyphenyl)-5-hydroxy-3-decanone O-methyltransferase | S-Adenosyl-L-methionine + 1-(3,4-Dihydroxyphenyl)-5-hydroxy-3-decanone <=> S-Adenosyl-homocysteine + H+ + [6]-Gingerol | EC 2.1.1.-
1282. rxn14200 | S-adenosyl-L-methionine:(S)-corytuberine N-methyltransferase | S-Adenosyl-L-methionine + (S)-Corytuberine <=> S-Adenosyl-homocysteine + Magnoflorine | EC 2.1.1.-, 2.1.1.337
1283. rxn14222 | (6E)-8-hydroxygeraniol:NADP+ oxidoreductase | 2 NADP + 8-Hydroxygeraniol <=> 2 NADPH + 2 H+ + 8-Oxogeranial | EC 1.1.1.324; dG'0 13.8 +/- 0.6 kcal/mol (eQuilibrator)
1284. rxn14224 | 7(1)-hydroxychlorophyllide-a:NADP+ oxidoreductase | NADP + 7-Hydroxychlorophyllide a <=> NADPH + H+ + Chlorophyllide b | EC 1.1.1.294
1285. rxn14233 | (2E,6E)-farnesyl-diphosphate diphosphate-lyase [(E)-alpha-bisabolene-forming] | H2O + Farnesyldiphosphate => PPi + Levomenol | EC 4.2.3.38
1286. rxn14239 | 3beta-hydroxy-9beta-pimara-7,15-diene-19,6beta-olide:NADP+ oxidoreductase | NADP + 3beta-Hydroxy-9beta-pimara-7,15-diene-19,6beta-olide <=> NADPH + H+ + Momilactone A | EC 1.1.1.295
1287. rxn14243 | p-coumaroyl-CoA:malonyl-CoA C-coumaroyltransferase (decarboxylating) | H+ + Malonyl-CoA + 4-Coumaroyl-CoA <=> CoA + CO2 + p-Coumaroyl-diketide-CoA | EC 2.3.1.-, 2.3.1.218
1288. rxn14253 | dTDP-D-olivose:urdamycin-G D-olivosyltransferase | dTDP-D-olivose + Urdamycin G <=> H+ + dTDP + Urdamycin A | EC 2.4.1.-; dG'0 -4.0 +/- 0.7 kcal/mol (eQuilibrator)
1289. rxn14263 | futalosine ribohydrolase | H2O + Futalosine <=> HYXN + Dehypoxanthine futalosine | EC 3.2.2.26
1290. rxn14271 | (+)-cis-isopulegone:NADP+ oxidoreductase | NADPH + H+ + Isopiperitenone <=> NADP + (+)-cis-Isopulegone | EC 1.3.1.82; dG'0 1.3 +/- 0.7 kcal/mol (eQuilibrator)
1291. rxn14273 | 4-methylthiobutanaldoxime,NADPH:oxygen oxidoreductase (adding cysteine) | NADPH + O2 + H+ + L-Cysteine + 4-Methylthiobutanaldoxime => 2 H2O + NADP + S-(4-Methylthiobutylthiohydroximoyl)-L-cysteine | EC 1.14.-.-
1292. rxn14284 | feruloyl-CoA:p-Coumaroyl-diketide-CoA C-feruloyltransferase (thioester-hydrolysing and decarboxylating) | H2O + Feruloyl-CoA + p-Coumaroyl-diketide-CoA <=> 2 CoA + CO2 + Demethoxycurcumin | EC 2.3.1.-, 2.3.1.217
1293. rxn14292 | 4-hydroxy-6-methylpretetramide,NADPH:oxygen oxidoreductase (12a-hydroxylating) | NADPH + O2 + H+ + 4-Hydroxy-6-methylpretetramide => H2O + NADP + 4-Dedimethylamino-4-oxo-anhydrotetracycline | EC 1.14.-.-, 1.14.13.233
1294. rxn14294 | (2E,6E)-farnesyl-diphosphate lyase [(3E,6E)-alpha-farnesene-forming] | Farnesyldiphosphate => PPi + alpha-Farnesene | EC 4.2.3.46
1295. rxn14310 | N-acetylphosphinothricin amidohydrolase | H2O + N-Acetylphinothricin <=> Acetate + Phosphinothricin
1296. rxn14321 | clavulanate:NADP+ oxidoreductase | NADPH + H+ + Clavulanate-9-aldehyde <=> NADP + Clavulanate | dG'0 -6.9 +/- 0.3 kcal/mol (eQuilibrator)
1297. rxn14324 | dTDP-L-mycarose:demethyllactenocin 4'-O-alpha-mycarosyltransferase | dTDP-beta-L-mycarose + Demethyllactenocin <=> H+ + dTDP + Demethylmacrocin | EC 2.4.1.318; dG'0 -4.0 +/- 0.7 kcal/mol (eQuilibrator)
1298. rxn14330 | portulacaxanthin-II,dopaxanthin:oxygen oxidoreductase | O2 + Portulacaxanthin II => H2O + Dopaxanthin quinone | EC 1.14.18.-
1299. rxn14337 | geranyl-diphosphate diphosphate-lyase (cyclizing, Comphene-forming) | Geranyldiphosphate <=> PPi + Camphene | EC 4.2.3.-
1300. rxn14339 | S-(4-methylthiobutylthiohydroximoyl)-L-cysteine 4-methylthiobutylthiohydroximate-lyase (deaminating; pyruvate-forming) | H2O + S-(4-Methylthiobutylthiohydroximoyl)-L-cysteine => NH3 + Pyruvate + H+ + 4-Methylthiobutylthiohydroximate | EC 4.4.1.-
1301. rxn14352 | methylcobalamin:N-acetyldemethylphosphinothricin-tripeptide P-methyltransferase | S-Adenosyl-L-methionine + e- + Methylcobalamin + N-Acetyldemethylphosphinothricin tripeptide <=> L-Methionine + Vitamin B12r + 5'-Deoxyadenosine + N-Acetylbialaphos
1302. rxn14354 | indole-3-acetaldehyde-oxime,NADPH:oxidoreductase | NADPH + O2 + H+ + L-Cysteine + 3-Indoleacetaldoxime => 2 H2O + NADP + S-(Indolylmethylthiohydroximoyl)-L-cysteine
1303. rxn14370 | UDP-4-dehydro-6-deoxy-glucose 3,5-epimerase | UDP-4-oxo-6-deoxy-D-glucose <=> UDP-4-keto-rhamnose | EC 1.1.1.-, 5.1.3.-; dG'0 0.0 +/- 0.0 kcal/mol (eQuilibrator)
1304. rxn14382 | L-methionine:2-oxo-acid aminotransferase | L-Methionine + 2-Oxo acid <=> 4-methylthio 2-oxobutyrate + L-Amino acid | EC 2.6.1.-, 2.6.1.88
1305. rxn14387 | S-adenosyl-L-methionine:1-(3,4-dihydroxyphenyl)-1-decene-3,5-dione O-methyltransferase | S-Adenosyl-L-methionine + 1-(3,4-Dihydroxyphenyl)-1-decene-3,5-dione <=> S-Adenosyl-homocysteine + H+ + 1-Dehydro-[6]-gingerdione | EC 2.1.1.-
1306. rxn14390 | geraniol,reduced-flavoprotein:oxygen oxidoreductase (8-hydroxylating) | O2 + Geraniol + Reduced flavoprotein <=> H2O + Oxidized flavoprotein + 8-Hydroxygeraniol | EC 1.14.13.152